Organism: Alteromonas macleodii 'Deep ecotype'
Source: RegPrecise 3
Regulator type: Transcription factor
Regulation mode: repressor
Size: 7 genes in 5 operons
Method: comparative genomics reconstruction; positions are relative to the first gene's start codon

Regulated operons:
Operon COG4525-COG1277-PF12040
  Sites: TTATGGTAATAATATAACATTAC at -55 (score 6.1); GTAATAATATAACATTACAACAC at -50 (score 5.2)
  COG4525 (MADE_01807): ABC transporter ATP-binding protein
  COG1277 (MADE_01806): hypothetical protein
  PF12040 (MADE_01805): Gll1302 protein
Operon omr2
  Site: AAAATGAGATAACATAACATCAC at -25 (score 5.8)
  omr2 (MADE_01528): Zinc-regulated outer membrane receptor
Operon PF05787
  Site: ATGTTGTTATAGTGTAACAATAT at -87 (score 5.5)
  PF05787 (MADE_00705): hypothetical protein
Operon omr
  Site: AAAATGTTATAACATCACTAAAT at -52 (score 5.4)
  omr (MADE_03676): Zinc-regulated outer membrane receptor
Operon PF03203
  Site: AGTCTGTTATAATATAACGTCTC at -163 (score 5.4)
  PF03203 (MADE_00546): MerC-like membrane protein

Regulon: Zur regulon
Biological process: Zinc homeostasis
Effector: Zinc ion, (Zn2+)
Regulator family: FUR
Regulog: Zur - Alteromonadales
